MNXR102874: Phosphate transport in/out via three Na+ symporter

Reaction: 3 Na(+) [side 1] + phosphate [side 1] = 3 Na(+) [side 2] + phosphate [side 2]
Mass and charge balanced. Transport between compartments.
Compounds:
- Na(+) (MNXM27; chebi:29101), Na, charge 1, SMILES [Na+]
- phosphate (MNXM9; chebi:43474), HO4P, charge -2, SMILES [H]OP(=O)([O-])[O-]
EC numbers: 2.A.58.-.-

The same reaction in each source database:
- BiGG PIt7 (Phosphate transport in/out via three Na+ symporter): 3 Sodium [cytosol] + Phosphate [cytosol] = 3 Sodium [extracellular] + Phosphate [extracellular]
- BiGG PIt7ipp (Phosphate transport in via three Na+ symporter (periplasm)): 3 Sodium [cytosol] + Phosphate [cytosol] = 3 Sodium [periplasm] + Phosphate [periplasm]
- Rhea 71255: 3 Na(+)(out) + phosphate(out) = 3 Na(+)(in) + phosphate(in)
- ModelSEED rxn05313 (phosphate transport in/out via three Na+ symporter; PIt7; phosphate transport in via three Na+ symporter): Phosphate [outside] + 3 Na+ [outside] = Phosphate [inside] + 3 Na+ [inside]
- VMH PIt7: 3 Sodium [extracellular] + hydrogenphosphate [extracellular] => hydrogenphosphate [cytosol] + 3 Sodium [cytosol]
- VMH PIt7ir: 3 Sodium [extracellular] + hydrogenphosphate [extracellular] => hydrogenphosphate [cytosol] + 3 Sodium [cytosol]
- VMH PIt7irpp: 3 Sodium [periplasm] + hydrogenphosphate [periplasm] => hydrogenphosphate [cytosol] + 3 Sodium [cytosol]
- VMH PIt7pp: 3 Sodium [periplasm] + hydrogenphosphate [periplasm] => hydrogenphosphate [cytosol] + 3 Sodium [cytosol]
